Caption: Quaternary amine-dependent methylation of THF by Eubacterium limosum. Our previous (, ) and current data support a model of quaternary amine metabolism in E. limosum in which MttB superfamily members have specialized for utilization of distinct substrates, such as MtpB, MtcB, and MtyB. Each superfamily member has retained recognition of a single cognate corrinoid-binding protein, Co(I)-MtqC, which further allows utilization of the same ATP-dependent reductive activation enzyme, RamQ, and the same methyl-Co(III)-MtqA:THF methyltransferase, MtqA to methylate THF with distinct quaternary amines. CH3-THF formed by demethylation of the quaternary amine can then directly enter the Wood–Ljungdahl pathway, where it is oxidized for reducing power and used directly in the synthesis of acetyl-CoA (), which is used in the further synthesis of catabolic products acetate and butyrate (, ). THF, tetrahydrofolate.
Paper: The MttB superfamily member MtyB from the human gut symbiont Eubacterium limosum is a cobalamin-dependent γ-butyrobetaine methyltransferase. Jared B. Ellenbogen, et al. J Biol Chem. 2021 Nov;297(5):101327. PMC8604678, F6
Pathway figure: MttB superfamily member MtyB from the human gut symbiont Eubacterium limosum is a cobalamin-dependent Gamma-butyrobetaine methyltransferase
